BCK1 (SGD:S000003631)
Organism: Saccharomyces cerevisiae S288C
Type: Gene Ontology causal activity model

Annotated activities:
- BCK1 has MAP kinase kinase kinase activity [PMID 11283616]
- BCK1 acts in pexophagy [PMID 20385774]
- BCK1 acts in establishment of cell polarity [PMID 1545797]
- BCK1 acts in endoplasmic reticulum unfolded protein response [PMID 16380504]
- BCK1 acts in response to acidic pH [PMID 16087742]
- BCK1 acts in intracellular signal transduction [PMID 8190082]
- BCK1 acts in cell integrity MAPK cascade [PMID 1729597]
- BCK1 acts in regulation of fungal-type cell wall organization [PMID 1729597]
- BCK1 has protein kinase activity [PMID 16319894]
Other statements:
- BCK1 (located in cellular bud neck) [PMID 26928762]
- BCK1 (located in cytoplasm) [PMID 14562095]
- BCK1 (located in mating projection tip) [PMID 19053807]